Targets of CBK1
Saccharomyces cerevisiae S288C, Saccharomyces Genome Database

Regulator gene: YNL161W, serine/threonine protein kinase CBK1

Activated targets (1):
- FIR1 (YER032W), Fir1p
